Maltopentaose (cpd15495) in ModelSEED biochemistry

formula C30H52O26, charge 0, mass 828.0; SMILES OC[C@H]1O[C@H](O[C@H]2[C@H](O)[C@@H](O)[C@@H](O[C@H]3[C@H](O)[C@@H](O)[C@@H](O[C@H]4[C@H](O)[C@@H](O)[C@@H](O[C@H]5[C@H](O)[C@@H](O)C(O)O[C@@H]5CO)O[C@@H]4CO)O[C@@H]3CO)O[C@@H]2CO)[C@H](O)[C@@H](O)[C@@H]1O; InChIKey FTNIPWXXIGNQQF-HZWIHCTQSA-N

Synonyms: D-maltopentaose; alpha-D-glucopyranosyl-(1->4)-alpha-D-glucopyranosyl-(1->4)-alpha-D-glucopyranosyl-(1->4)-alpha-D-glucopyranosyl-(1->4)-D-glucopyranose

MetaCyc MALTOPENTAOSE; ChEBI 143181; BiGG maltpt

Formed in:
- Maltose + Maltotetraose <=> D-Glucose + Maltopentaose (rxn08127, EC 2.4.1.25, 2.4.1.8)
- H2O [inside] + ATP [inside] + Maltopentaose [outside] => ADP [inside] + Phosphate [inside] + H+ [inside] + Maltopentaose [inside] (rxn08871)
- Maltopentaose [inside] <=> Maltopentaose [outside] (rxn08873)
- H2O + Maltohexaose => D-Glucose + Maltopentaose (rxn08935)
- Phosphate + Maltohexaose <=> Glucose-1-phosphate + Maltopentaose (rxn08942)
- Amylose <=> Maltopentaose (rxn10348)
- H2O + maltooligosyltrehalose <=> TRHL + Maltopentaose (rxn10817)
- H2O => Maltopentaose (rxn19146, EC 3.2.1.1)
- H2O + 1-4-alpha-D-Glucan <=> Maltopentaose (rxn27704, EC 3.2.1.1)
- H2O + Maltohexaose <=> Maltopentaose + alpha-D-Glucose (rxn49902)
Consumed in:
- Maltose + Maltopentaose <=> D-Glucose + Maltohexaose (rxn08128, EC 2.4.1.25, 2.4.1.8)
- H2O + Maltopentaose => D-Glucose + Maltotetraose (rxn08934)
- Phosphate + Maltopentaose <=> Glucose-1-phosphate + Maltotetraose (rxn08941)
- H2O + Maltopentaose <=> Maltotetraose + alpha-D-Glucose (rxn49901)
- O2 + Maltopentaose => H2O2 + D-maltopentaono-1,5-lactone (rxn54708)